EC 1.10.3.2: laccase (BRENDA) (part 11 of 24)
Reaction: 4 benzenediol +

Protein in Haloferax volcanii: lccA (D4GPK6) [Uthandi 2010, Uthandi 2012]
Substrates and products in Haloferax volcanii: 2,2-azino-bis-(3-ethylbenzothiazoline-6-sulfonic acid) + O2 -> ? [Uthandi 2010]; 2,6-dimethoxyphenol + O2 -> ? [Uthandi 2010]; bilirubin + O2 -> ? [Uthandi 2010]; syringaldazine + O2 -> ? [Uthandi 2010, Uthandi 2012]
Metals and ions in Haloferax volcanii: copper (the enzyme is modified posttranslationally, including removal of 31 amino acid residues from its N terminus, addition of glycan residues (glycosylation), and apparent coordination of four copper atoms into three types of copper-binding sites) [Uthandi 2010]; CuSO4 (oxidation of dimethoxyphenol requires the addition of CuSO4) [Uthandi 2010]; KCl (activity is optimal at 200 mM salt, with 1.5fold greater activity in KCl than in NaCl, and the enzyme displays reduced activity after the removal of salt by dialysis) [Uthandi 2010]; NaCl (activity is optimal at 200 mM salt, with 1.5fold greater activity in KCl than in NaCl, and the enzyme displays reduced activity after the removal of salt by dialysis. Also active at relatively high concentrations of salt, with 65% activity at 1 M NaCl) [Uthandi 2010]; Cu2+ (multicopper enzyme, copper is not fully incorporated into the type-I Cu center of Escherichia coli purified enzyme. Typical metal content of laccases includes a type-1 Cu site (T1), a type-2 Cu site (T2), and a dinuclear type-3 Cu site (T3), with T2 and T3 arranged in a trinuclear cluster. The T1 Cu site contains the blue copper, whose tight coordination to a cysteine is responsible for an intense SCys -> Cu(II) charge transfer transition at around 600 nm, giving the typical blue color to the enzyme. T2 shows a characteristic electron paramagnetic resonance (EPR) spectrum, clearly distinct from that of T1, whereas the T3 copper dimer is anti-ferromagnetically coupled and EPR-silent) [Uthandi 2012]
Activators (+) in Haloferax volcanii: EDTA (5 mM, 1.2fold activation) [Uthandi 2010]
Inhibitors (-) in Haloferax volcanii: 1,10-phenanthroline (1 mM, 14.7% loss of activity. 10 mM, 89.1% loss of activity) [Uthandi 2010]; 2,2-dipyridyl (1 mM, 13.4% loss of activity. 10 mM, 24.8% loss of activity) [Uthandi 2010]; DL-dithiothreitol (0.01 mM, 9.5% loss of activity. 0.1 mM, complete loss of activity) [Uthandi 2010]; L-cysteine (0.1 mM, 17% loss of activity. 1 mM, complete loss of activity) [Uthandi 2010]; Sodium azide (1 mM, 33.8% loss of activity) [Uthandi 2010]; Thiourea (1 mM, 4.5% loss of activity. 10 mM, 90.4% loss of activity) [Uthandi 2010]
KM in Haloferax volcanii: 0.035 mM for syringaldazine (45°C, pH 6.0, LccA protein isolated from Haloferax volcanii H26 strain US02) [Uthandi 2010]; 0.236 mM for bilirubin (45°C, pH 8.4, LccA protein isolated from Haloferax volcanii H26 strain US02) [Uthandi 2010]; 0.67 mM for 2,2-azino-bis-(3-ethylbenzothiazoline-6-sulfonic acid) (45°C, pH 6.0, LccA protein isolated from Haloferax volcanii H26 strain US02) [Uthandi 2010]
kcat in Haloferax volcanii: 10 s-1 for 2,2-azino-bis-(3-ethylbenzothiazoline-6-sulfonic acid) (45°C, pH 6.0, LccA protein isolated from Haloferax volcanii H26 strain US02) [Uthandi 2010]; 22 s-1 for syringaldazine (45°C, pH 6.0, LccA protein isolated from Haloferax volcanii H26 strain US02) [Uthandi 2010]; 29 s-1 for bilirubin (45°C, pH 8.4, LccA protein isolated from Haloferax volcanii H26 strain US02) [Uthandi 2010]
kcat/KM in Haloferax volcanii: 15 mM-1 s-1 for 2,2-azino-bis-(3-ethylbenzothiazoline-6-sulfonic acid) (45°C, pH 6.0, LccA protein isolated from Haloferax volcanii H26 strain US02) [Uthandi 2010]; 123 mM-1 s-1 for bilirubin (45°C, pH 8.4, LccA protein isolated from Haloferax volcanii H26 strain US02) [Uthandi 2010]; 628 mM-1 s-1 for syringaldazine (45°C, pH 6.0, LccA protein isolated from Haloferax volcanii H26 strain US02) [Uthandi 2010]
Specific activity in Haloferax volcanii: 25 µmol/min/mg (pH 8.4, 45°C) [Uthandi 2012]
Localisation in Haloferax volcanii: extracellular (secreted as a highly stable glycoprotein into the extracellular medium) [Uthandi 2010]; extracellular [Uthandi 2012]
Source tissue in Haloferax volcanii: culture medium [Uthandi 2010, Uthandi 2012]
Post-translational modification in Haloferax volcanii: glycoprotein (the enzyme is modified posttranslationally, including removal of 31 amino acid residues from its N terminus, addition of glycan residues (glycosylation), and apparent coordination of four copper atoms into three types of copper-binding sites) [Uthandi 2010]; proteolytic modification (the enzyme is modified posttranslationally, including removal of 31 amino acid residues from its N terminus, addition of glycan residues (glycosylation), and apparent coordination of four copper atoms into three types of copper-binding sites) [Uthandi 2010]
Subunits in Haloferax volcanii: x * 63397, calculation from sequence [Uthandi 2010]; x * 75000-80000, LccA protein isolated from Haloferax volcanii H26 strain US02, SDS-PAGE [Uthandi 2010]; monomer (1 * 74000) [Uthandi 2012]
Molecular weight in Haloferax volcanii: 63397 Da (x * 63397, calculation from sequence) [Uthandi 2010]; 74000 Da (1 * 74000) [Uthandi 2012]
pH optimum in Haloferax volcanii: 6 (optimal oxidation of 2,2,-azino-bis-(3-ethylbenzothiazoline-6-sulfonic acid)) [Uthandi 2010]; 8.5 (optimal oxidation of syringaldazine) [Uthandi 2010]; 8.4 (assay at) [Uthandi 2012]
Temperature optimum in Haloferax volcanii: 45 °C (optimal oxidation of syringaldazine and 2,2,-azino-bis-(3-ethylbenzothiazoline-6-sulfonic acid)) [Uthandi 2010]; 45 °C (assay at) [Uthandi 2012]
Temperature range in Haloferax volcanii: 21-60 °C (21°C: 75% of maximal activity, 60°C: 40-50% of maximal activity) [Uthandi 2010]
pI in Haloferax volcanii: 4.34 (calculated from sequence) [Uthandi 2010]
Thermal stability in Haloferax volcanii: 37 °C (2.5 d, the enzyme retains nearly all of its original activity) [Uthandi 2010]; 45-50 °C (the enzyme retains 35 to 60% of its activity at 45°C to 50°C after incubation for 2.5 days) [Uthandi 2010]; 50 °C (fully active after 5 h at 50°C. Half-life: 1 day) [Uthandi 2010]; 55 °C (the enzyme is fully active after 1 h at 55°C) [Uthandi 2010]
Organic solvents in Haloferax volcanii: dimethyl sulfoxide (25% (v/v), 185 mM NaCl, 24 h, the enzyme retains nearly 50% of its activity) [Uthandi 2010]; dimethylformamide (25% (v/v), 185 mM NaCl, 24 h, the enzyme retains nearly 50% of its activity) [Uthandi 2010]; Ethanol (25% (v/v), 185 mM NaCl, 24 h, the enzyme retains nearly 75% of its activity) [Uthandi 2010]; Methanol (25% (v/v), 185 mM NaCl, 24 h, the enzyme retains nearly 75% of its activity) [Uthandi 2010]
Cloning in Haloferax volcanii: the expression plasmids (pJAM822 and pJAM824) are transformed into Haloferax volcanii H26 to generate strains SB01 and US02 for high-level synthesis of LccA with and without a C-terminal StrepII tag [Uthandi 2010]; the lccA gene sequence is mutated to encode LccA with either a modified twin-arginine translocation (TAT) motif (R6K R7K R8K or Dtat) or deletion of its N-terminal propeptide (DMet1 to Ala31 of the deduced polypeptide or Dpro). With this approach, the enzyme is produced at high levels in recombinant Escherichia coli grown in medium supplemented with 0.25 mM CuSO4 [Uthandi 2012]
Names used in Haloferax volcanii: LccA [Uthandi 2010, Uthandi 2012]; Hvo_B0205 [Uthandi 2012]

Protein in Shiraia sp. SUPER-H168: studied in [Yang 2013]
Substrates and products in Shiraia sp. SUPER-H168: 2,2'-azino-bis(3-ethylbenzthiazoline-6-sulfonic acid) + O2 -> ? [Yang 2013]; 2,6-dimethoxyphenol + O2 -> ? [Yang 2013]; guaiacol + O2 -> ? [Yang 2013]; approximately 66% of the Acid Blue 129 at 100 mg/l is decolorized by 2.5 U of the purified laccase after a 120 min incubation at 50°C, Acid Red 1 at 20 mg/l and Reactive Black 5 at 50 mg/l are decolorized by the purified laccase after the addition of Acid Blue 129 at 100 mg/l. [Yang 2013]; syringaldazine + O2 -> ? [Yang 2013]
Metals and ions in Shiraia sp. SUPER-H168: no or poor effect on enzyme activity by K+, Ca2+, Cu2+, Mg2+, Mn2+, Zn2+, and Ba2+ at 10 mM [Yang 2013]
Inhibitors (-) in Shiraia sp. SUPER-H168: acetone [Yang 2013]; Ag+ (8.13% inhibition at 10 mM) [Yang 2013]; DTT (43% inhibition at 10 mM) [Yang 2013]; EDTA (16% inhibition at 10 mM) [Yang 2013]; EGTA (22% inhibition at 10 mM) [Yang 2013]; ethanol [Yang 2013]; Fe2+ (complete inhibition at 10 mM) [Yang 2013]; Fe3+ (50% inhibition at 10 mM) [Yang 2013]; glycerol [Yang 2013]; isoamyl alcohol [Yang 2013]; Isopropyl alcohol [Yang 2013]; L-cysteine (44% inhibition at 10 mM) [Yang 2013]; methanol [Yang 2013]; n-heptane [Yang 2013]; n-hexane [Yang 2013]; NaF (47% inhibition at 10 mM) [Yang 2013]; NaN3 (7.86% inhibition at 10 mM) [Yang 2013]; SDS (10.2% inhibition at 10 mM) [Yang 2013]; tertiary butanol [Yang 2013]
KM in Shiraia sp. SUPER-H168: 0.04 mM for syringaldazine (pH 6.0, 50°C) [Yang 2013]; 0.19 mM for 2,2'-azino-bis(3-ethylbenzthiazoline-6-sulfonic acid) (pH 3.0, 50°C) [Yang 2013]; 0.37 mM for 2,6-dimethoxyphenol (pH 4.0, 50°C) [Yang 2013]; 0.38 mM for guaiacol (pH 5.5, 50°C) [Yang 2013]
kcat in Shiraia sp. SUPER-H168: 30.44 s-1 for guaiacol (pH 5.5, 50°C) [Yang 2013]; 938.1 s-1 for syringaldazine (pH 6.0, 50°C) [Yang 2013]; 1476 s-1 for 2,6-dimethoxyphenol (pH 4.0, 50°C) [Yang 2013]; 7109 s-1 for 2,2'-azino-bis(3-ethylbenzthiazoline-6-sulfonic acid) (pH 3.0, 50°C) [Yang 2013]
Specific activity in Shiraia sp. SUPER-H168: 417.7 µmol/min/mg (purified enzyme, substrate 2,6-dimethoxyphenol, pH 5.0, 50°C) [Yang 2013]
Subunits in Shiraia sp. SUPER-H168: x * 70780, mass spectrometry, x * 69000, SDS-PAGE [Yang 2013]
Molecular weight in Shiraia sp. SUPER-H168: 69000 Da (x * 70780, mass spectrometry, x * 69000, SDS-PAGE) [Yang 2013]; 70780 Da (x * 70780, mass spectrometry, x * 69000, SDS-PAGE) [Yang 2013]
pH optimum in Shiraia sp. SUPER-H168: 3 (with substrate 2,2'-azinobis-(3-ethylbenzthiazoline-6-sulfonate)) [Yang 2013]; 4 (with substrate 2,6-dimethoxyphenol) [Yang 2013]; 5.5 (with substrate guaiacol) [Yang 2013]; 6 (with substrate syringaldazine) [Yang 2013]
Temperature optimum in Shiraia sp. SUPER-H168: 50 °C (with substrates 2,6-dimethoxyphenol, syringaldazine, and guaiacol) [Yang 2013]; 60 °C (with substrate 2,2'-azinobis-(3-ethylbenzthiazoline-6-sulfonate)) [Yang 2013]
pH stability in Shiraia sp. SUPER-H168: 6-7 (purified enzyme, the enzyme retains 80% of its initial activity after 96 h) [Yang 2013]
Organic solvents in Shiraia sp. SUPER-H168: Acetone (slight loss of activity at 10% v/v) [Yang 2013]; Ethanol (slight loss of activity at 10% v/v) [Yang 2013]; glycer0l (slight loss of activity at 10% v/v) [Yang 2013]; isoamyl alcohol (slight loss of activity at 10% v/v) [Yang 2013]; isopropyl alcohol (slight loss of activity at 10% v/v) [Yang 2013]; Methanol (slight loss of activity at 10% v/v) [Yang 2013]; n-heptane (slight loss of activity at 10% v/v) [Yang 2013]; n-hexane (slight loss of activity at 10% v/v) [Yang 2013]; tert-Butanol (slight loss of activity at 10% v/v) [Yang 2013]
Purification in Shiraia sp. SUPER-H168: native enzyme 2.14fold by cation exchange chromatography and gel filtration [Yang 2013]

Protein in Marinomonas mediterranea: ppoA (Q9KJB8) [Tonin 2016]
Substrates and products in Marinomonas mediterranea: 2 catechol + O2 -> 2 1,2-benzoquinone + 2 H2O [Tonin 2016]; 2,2'-azinobis-(3-ethylbenzothiazoline-6-sulfonic acid) + O2 -> ? [Tonin 2016]; 2,6-dimethoxyphenol + O2 -> ? [Tonin 2016]; the enzyme shows broad substrate specificity. The recombinant His-tagged MmPPOA-695 shows kinetic properties on catechol higher than for known laccases. Laccase belongs to the group of blue, multicopper oxidases which couple the four-electron reduction of dioxygen to water with the oxidation of a broad range of substrates (including phenols, polyphenols, arylamines, anilines, hydroxyindols, and thiols) [Tonin 2016]
Metals and ions in Marinomonas mediterranea: Cu2+ (a multi-copper laccase) [Tonin 2016]; NaCl (native wild-type MmPPOA and recombinant wild-type MmPPOA-695-His (both the crude extract and the pure enzyme preparations) retain substantial part of the enzymatic activity in the presence of 1 M NaCl, while recombinant mutant His-tagged MmPPOA-637 activity shows a 90% decrease at 100 mM NaCl and about 20% increase at 1 M NaCl) [Tonin 2016]
Inhibitors (-) in Marinomonas mediterranea: the recombinant His-tagged MmPPOA-695 shows a strong resistance to NaCl, DMSO, and Tween-80 [Tonin 2016]
KM in Marinomonas mediterranea: Michaelis-Menten kinetics [Tonin 2016]; 0.011 mM for catechol (native wild-type enzyme, pH 5.0, 25°C) [Tonin 2016]; 0.018 mM for catechol (recombinant His-tagged enzyme MmPPOA-695, pH 5.0, 25°C) [Tonin 2016]; 0.022 mM for catechol (recombinant wild-type enzyme MmPPOA-695, pH 5.0, 25°C) [Tonin 2016]; 0.172 mM for 2,6-dimethoxyphenol (recombinant wild-type enzyme MmPPOA-695, pH 5.0, 25°C) [Tonin 2016]; 0.293 mM for 2,6-dimethoxyphenol (recombinant His-tagged enzyme MmPPOA-695, pH 5.0, 25°C) [Tonin 2016]; 1.163 mM for 2,2'-azinobis-(3-ethylbenzothiazoline-6-sulfonic acid) (recombinant His-tagged enzyme MmPPOA-695, pH 5.0, 25°C) [Tonin 2016]; 1.263 mM for 2,2'-azinobis-(3-ethylbenzothiazoline-6-sulfonic acid) (recombinant wild-type enzyme MmPPOA-695, pH 5.0, 25°C) [Tonin 2016]; 1.413 mM for 2,6-dimethoxyphenol (recombinant mutant enzyme MmPPOA-637, pH 5.0, 25°C) [Tonin 2016]; 1.478 mM for catechol (recombinant mutant enzyme MmPPOA-637, pH 5.0, 25°C) [Tonin 2016]; 1.84 mM for 2,2'-azinobis-(3-ethylbenzothiazoline-6-sulfonic acid) (native wild-type enzyme, pH 5.0, 25°C) [Tonin 2016]; 1.98 mM for 2,6-dimethoxyphenol (native wild-type enzyme, pH 5.0, 25°C) [Tonin 2016]; 3.295 mM for 2,6-dimethoxyphenol (recombinant His-tagged mutant enzyme MmPPOA-637, pH 5.0, 25°C) [Tonin 2016]
kcat in Marinomonas mediterranea: 0.084 s-1 for catechol (recombinant mutant enzyme MmPPOA-637, pH 5.0, 25°C) [Tonin 2016]; 0.1 s-1 for 2,6-dimethoxyphenol (recombinant mutant enzyme MmPPOA-637, pH 5.0, 25°C) [Tonin 2016]; 0.21 s-1 for 2,6-dimethoxyphenol (recombinant His-tagged mutant enzyme MmPPOA-637, pH 5.0, 25°C) [Tonin 2016]; 0.92 s-1 for 2,6-dimethoxyphenol (recombinant wild-type enzyme MmPPOA-695, pH 5.0, 25°C) [Tonin 2016]; 1.53 s-1 for catechol (recombinant wild-type enzyme MmPPOA-695, pH 5.0, 25°C) [Tonin 2016]; 1.74 s-1 for 2,6-dimethoxyphenol (recombinant His-tagged enzyme MmPPOA-695, pH 5.0, 25°C) [Tonin 2016]; 1.98 s-1 for 2,6-dimethoxyphenol (native wild-type enzyme, pH 5.0, 25°C) [Tonin 2016]; 2 s-1 for 2,2'-azinobis-(3-ethylbenzothiazoline-6-sulfonic acid) (recombinant His-tagged enzyme MmPPOA-695, pH 5.0, 25°C) [Tonin 2016]; 2.18 s-1 for catechol (recombinant His-tagged enzyme MmPPOA-695, pH 5.0, 25°C) [Tonin 2016]; 2.5 s-1 for 2,2'-azinobis-(3-ethylbenzothiazoline-6-sulfonic acid) (recombinant wild-type enzyme MmPPOA-695, pH 5.0, 25°C) [Tonin 2016]; 4.2 s-1 for catechol (native wild-type enzyme, pH 5.0, 25°C) [Tonin 2016]; 4.5 s-1 for 2,2'-azinobis-(3-ethylbenzothiazoline-6-sulfonic acid) (native wild-type enzyme, pH 5.0, 25°C) [Tonin 2016]
Specific activity in Marinomonas mediterranea: 1.34 µmol/min/mg (purified recombinant enzyme, substrate 2,6-dimethoxyphenol, pH 5.0, 25°C) [Tonin 2016]
Function in Marinomonas mediterranea: malfunction (elimination of the N-terminal sequence decreases the specific activity 15fold, which is partially restored in the presence of 1 M NaCl, and alters the secondary and tertiary structures and the pH dependence of optimal stability) [Tonin 2016]; the enzyme has a high redox potential [Tonin 2016]
Localisation in Marinomonas mediterranea: membrane (membrane-bound. Adding nonionic detergents (Triton X100 and Tween-20) does not solubilize the enzyme from the cell membrane. The highest solubilization of MmPPOA is achieved by adding 1% SDS to the lysis buffer) [Tonin 2016]
Variants in Marinomonas mediterranea: elimination of the N-terminal sequence in mutant rMmPPOA-637 decreases the specific activity 15fold, which is partially restored in the presence of 1 M NaCl, and alters the secondary and tertiary structures and the pH dependence of optimal stability [Tonin 2016]
Subunits in Marinomonas mediterranea: x * 70000, recombinant His-tagged MmPPOA-637 mutant, SDS-PAGE [Tonin 2016]
pH optimum in Marinomonas mediterranea: 3-9 (recombinant wild-type enzyme, broad optimum) [Tonin 2016]; 4 (recombinant mutant enzyme MmPPOA-637) [Tonin 2016]
pH range in Marinomonas mediterranea: 3-8 (recombinant mutant enzyme MmPPOA-637, inactivation at pH 8.0 and above) [Tonin 2016]; 3-9 (recombinant wild-type enzyme, active range and broad optimum) [Tonin 2016]
Temperature optimum in Marinomonas mediterranea: 25 °C (assay at) [Tonin 2016]
Thermal stability in Marinomonas mediterranea: the recombinant His-tagged MmPPOA-695 shows a very high thermal stabilit [Tonin 2016]; 90 °C (above, high thermal stability of purified wild-type rMmPPOA-695-His and mutant rMmPPOA-637-His enzymes) [Tonin 2016]; 100 °C (inactivation through protein unfolding. The enzyme is refolded at 25°C but rests catalytically inactive) [Tonin 2016]
Cloning in Marinomonas mediterranea: gene ppoA, the full-length and truncated enzyme is overexpressed in Escherichia coli strain Rosetta 2(DE3) and BL21(DE3) with and without a C-terminal His6-tag, method optimization, overview [Tonin 2016]
Purification in Marinomonas mediterranea: recombinant His6-tagged wild-type and truncated mutant enzymes from Escherichia coli strain Rosetta 2(DE3) and BL21(DE3) by nickel affinity chromatography, dialysis, ultrafiltration, gel filtration, and again dialysis. The wild-type enzyme is purified by 16fold, the mutant enzyme by 3fold [Tonin 2016]
Names used in Marinomonas mediterranea: laccase [Tonin 2016]; MmPPO laccase [Tonin 2016]; MmPPOA [Tonin 2016]; cf. EC 1.14.18.1 [Tonin 2016]; polyphenol oxidase A [Tonin 2016]; PpoA [Tonin 2016]

Protein in uncultured bacterium: E1ACR6 [Dai 2021]
Substrates and products in uncultured bacterium: 1-naphthol + O2 -> ? [Dai 2021]; 2,2'-azino-bis(3-ethylbenzothiazoline-6-sulfonic acid) + O2 -> ? [Dai 2021]; 2,6-dimethoxyphenol + O2 -> ? [Dai 2021]; guaiacol + O2 -> ? [Dai 2021]; the use of rlac1338 and lac2-9 alone had no degradation effect on the industrial dyes [indigo, amaranth, bromophenol blue, acid violet 7, Congo red, coomassie brilliant blue (G250)], however, adding small molecular mediators Ca2+ and 2,2'-azino-bis(3-ethylbenzothiazo-line)-6-sulfonic acid at the same time can significantly improve the degradation ability [Dai 2021]
Metals and ions in uncultured bacterium: copper (copper-containing enzyme) [Dai 2021]
KM in uncultured bacterium: 0.076 mM for 2,2'-azino-bis(3-ethylbenzothiazoline-6-sulfonic acid) (pH and temperature not specified in the publication, mutant enzyme V281A/P309L/S318G/D232V) [Dai 2021]; 0.21 mM for 2,2'-azino-bis(3-ethylbenzothiazoline-6-sulfonic acid) (pH and temperature not specified in the publication, wild-type enzyme) [Dai 2021]; 0.56 mM for 2,6-dimethoxyphenol (pH and temperature not specified in the publication, mutant enzyme V281A/P309L/S318G/D232V) [Dai 2021]; 0.654 mM for 2,6-dimethoxyphenol (pH and temperature not specified in the publication, wild-type enzyme) [Dai 2021]; 4.3 mM for guaiacol (pH and temperature not specified in the publication, mutant enzyme V281A/P309L/S318G/D232V) [Dai 2021]; 4.9 mM for guaiacol (pH and temperature not specified in the publication, wild-type enzyme) [Dai 2021]; 5.6 mM for 1-naphthol (pH and temperature not specified in the publication, wild-type enzyme) [Dai 2021]; 6.04 mM for 1-naphthol (pH and temperature not specified in the publication, mutant enzyme V281A/P309L/S318G/D232V) [Dai 2021]
kcat in uncultured bacterium: 1.34 s-1 for guaiacol (pH and temperature not specified in the publication, wild-type enzyme) [Dai 2021]; 1.57 s-1 for guaiacol (pH and temperature not specified in the publication, mutant enzyme V281A/P309L/S318G/D232V) [Dai 2021]; 3.56 s-1 for 1-naphthol (pH and temperature not specified in the publication, wild-type enzyme) [Dai 2021]; 3.89 s-1 for 1-naphthol (pH and temperature not specified in the publication, mutant enzyme V281A/P309L/S318G/D232V) [Dai 2021]; 9.43 s-1 for 2,6-dimethoxyphenol (pH and temperature not specified in the publication, wild-type enzyme) [Dai 2021]; 11.23 s-1 for 2,6-dimethoxyphenol (pH and temperature not specified in the publication, mutant enzyme V281A/P309L/S318G/D232V) [Dai 2021]; 34.39 s-1 for 2,2'-azino-bis(3-ethylbenzothiazoline-6-sulfonic acid) (pH and temperature not specified in the publication, wild-type enzyme) [Dai 2021]; 46.94 s-1 for 2,2'-azino-bis(3-ethylbenzothiazoline-6-sulfonic acid) (pH and temperature not specified in the publication, mutant enzyme V281A/P309L/S318G/D232V) [Dai 2021]
kcat/KM in uncultured bacterium: 0.27 mM-1 s-1 for guaiacol (pH and temperature not specified in the publication, wild-type enzyme) [Dai 2021]; 0.37 mM-1 s-1 for guaiacol (pH and temperature not specified in the publication, mutant enzyme V281A/P309L/S318G/D232V) [Dai 2021]; 0.64 mM-1 s-1 for 1-naphthol (pH and temperature not specified in the publication, wild-type enzyme) [Dai 2021]; 0.64 mM-1 s-1 for 1-naphthol (pH and temperature not specified in the publication, mutant enzyme V281A/P309L/S318G/D232V) [Dai 2021]; 14.4 mM-1 s-1 for 2,6-dimethoxyphenol (pH and temperature not specified in the publication, wild-type enzyme) [Dai 2021]; 20 mM-1 s-1 for 2,6-dimethoxyphenol (pH and temperature not specified in the publication, mutant enzyme V281A/P309L/S318G/D232V) [Dai 2021]; 160 mM-1 s-1 for 2,2'-azino-bis(3-ethylbenzothiazoline-6-sulfonic acid) (pH and temperature not specified in the publication, wild-type enzyme) [Dai 2021]; 620 mM-1 s-1 for 2,2'-azino-bis(3-ethylbenzothiazoline-6-sulfonic acid) (pH and temperature not specified in the publication, mutant enzyme V281A/P309L/S318G/D232V) [Dai 2021]
Specific activity in uncultured bacterium: 0.089 µmol/min/mg (substrate: 1-naphthol, pH and temperature not specified in the publication, mutant enzyme V281A/P309L/S318G/D232V) [Dai 2021]; 0.13 µmol/min/mg (substrate: 1-naphthol, pH and temperature not specified in the publication, wild-type enzyme) [Dai 2021]; 0.64 µmol/min/mg (substrate: guaiacol, pH and temperature not specified in the publication, wild-type enzyme) [Dai 2021]; 1.12 µmol/min/mg (substrate: 2,6-dimethoxyphenol, pH and temperature not specified in the publication, wild-type enzyme) [Dai 2021]; 1.37 µmol/min/mg (substrate: guaiacol, pH and temperature not specified in the publication, mutant enzyme V281A/P309L/S318G/D232V) [Dai 2021]; 2.67 µmol/min/mg (substrate: 2,6-dimethoxyphenol, pH and temperature not specified in the publication, mutant enzyme V281A/P309L/S318G/D232V) [Dai 2021]; 22.8 µmol/min/mg (substrate: 2,2'-azino-bis(3-ethylbenzothiazoline-6-sulfonic acid), pH and temperature not specified in the publication, wild-type enzyme) [Dai 2021]; 79.8 µmol/min/mg (substrate: 2,2'-azino-bis(3-ethylbenzothiazoline-6-sulfonic acid), pH and temperature not specified in the publication, mutant enzyme V281A/P309L/S318G/D232V) [Dai 2021]
Variants in uncultured bacterium: V281A/P309L/S318G/D232V (the expression of the optimized mutant enzyme increases by 22% compared to the unoptimized enzyme and the optimal reaction temperature of the mutant enzyme is 5°C higher than that of the recombinant wild-type enzyme rlac1338, and the optimal pH increases by 0.5 units. The thermal stability and pH stability of the mutant enzyme lac2-9 are improved. 2,2'-azino-bis(3-ethylbenzothiazoline-6-sulfonic acid) is the most suitable substrate for the recombinant enzyme and mutant enzyme. In addition, the Km of the mutant strain lac2-9 (76 mM) is significantly lower, but the kcat/Km (0.618 /s*M) is significantly higher, and the specific enzyme activity (79.8 U/mg) increases by 3.5 times compared with the recombinant laccase (22.8 U/mg). Compared to the rlac1338, the degradation rates with the simultaneous addition of Ca2+ and 2,2'-azino-bis(3-ethylbenzothiazoline-6-sulfonic acid) of mutant enzyme lac2-9 for acid violet 7, bromophenol blue and coomassie brilliant blue significantly improved by 8.3, 3.4 and 3.4 times) [Dai 2021]
Subunits in uncultured bacterium: x * 38000, SDS-PAGE [Dai 2021]
Molecular weight in uncultured bacterium: 68000 Da (SDS-PAGE) [Dai 2021]
pH optimum in uncultured bacterium: 6 (wild-type enzyme) [Dai 2021]; 6.5 (mutant enzyme V281A/P309L/S318G/D232V) [Dai 2021]
pH range in uncultured bacterium: 4-8 (pH 4.0: about 85% of maximal activity, pH 8.0: about 50% of maximal activity, wild-type enzyme) [Dai 2021]; 4-8 (pH 4.0: about 90% of maximal activity, pH 8.0: about 50% of maximal activity, mutant enzyme V281A/P309L/S318G/D232V) [Dai 2021]
Temperature optimum in uncultured bacterium: 55 °C (wild-type enzyme) [Dai 2021]; 60 °C (mutant enzyme V281A/P309L/S318G/D232V) [Dai 2021]
Temperature range in uncultured bacterium: 35-65 °C (35°C: about 65% of maximal activity, 65°C: about 50% of maximal activity, wild-type enzyme) [Dai 2021]; 35-65 °C (35°C: about 65% of maximal activity, 65°C: about 75% of maximal activity, mutant enzyme V281A/P309L/S318G/D232V) [Dai 2021]
pI in uncultured bacterium: 5.05 [Dai 2021]
Thermal stability in uncultured bacterium: 55 °C (4 h, the relative enzyme activity is still over 50%, mutant enzyme V281A/P309L/S318G/D232V) [Dai 2021]
Cloning in uncultured bacterium: transformed into Escherochia coli BL21(DE3) [Dai 2021]
Application in uncultured bacterium: environmental protection (good application prospect in wastewater treatment and dye degradation. error-prone PCR is a feasible method to improve the degradation activity of laccase for environmental pollutants, which provide a basis for the application of laccase on dye degradation and other environmental pollutants) [Dai 2021]
Names used in uncultured bacterium: rlac1338 [Dai 2021]

Protein in Pestalotiopsis sp. KF079: A0A2U7VJL8, A0A2U7VJY0 [BRENDA reference 764898]
Substrates and products in Pestalotiopsis sp. KF079: 2,2'-azino-bis(3-ethylbenzothiazoline-6-sulfonic acid) + O2 -> ? [BRENDA reference 764898]; 2,6-dimethoxyphenol + O2 -> ? [BRENDA reference 764898]; guaiacol and tannic acid are poorly oxidized. Ferulic and or 3,4-dihydroxyphenylalanine (DOPA) are not oxidized at all. The industrially important dyes Acid Yellow, Bromo Cresol Purple, Nitrosulfonazo III, and Reactive Black 5 are more effciently decolorized by PsLac1 in the presence of the redox mediator 1-hydroxybenzotriazole [BRENDA reference 764898]; o-dianisidine + O2 -> ? [BRENDA reference 764898]; syringaldazine + O2 -> ? [BRENDA reference 764898]
KM in Pestalotiopsis sp. KF079: 0.02 mM for 2,6-dimethoxyphenol (30°C, pH not specified in the publication) [BRENDA reference 764898]; 0.024 mM for 2,2'-azino-bis(3-ethylbenzothiazoline-6-sulfonic acid) (30°C, pH not specified in the publication) [BRENDA reference 764898]; 0.04 mM for syringaldazine (30°C, pH not specified in the publication) [BRENDA reference 764898]; 0.1 mM for 2,6-dimethoxyphenol (30°C, pH not specified in the publication) [BRENDA reference 764898]; 0.1 mM for 2,2'-azino-bis(3-ethylbenzothiazoline-6-sulfonic acid) (30°C, pH not specified in the publication) [BRENDA reference 764898]; 0.101 mM for syringaldazine (30°C, pH not specified in the publication) [BRENDA reference 764898]; 0.144 mM for o-Dianisidine (30°C, pH not specified in the publication) [BRENDA reference 764898]; 0.647 mM for o-Dianisidine (30°C, pH not specified in the publication) [BRENDA reference 764898]
kcat in Pestalotiopsis sp. KF079: 0.057 s-1 for o-Dianisidine (30°C, pH not specified in the publication) [BRENDA reference 764898]; 0.178 s-1 for 2,6-dimethoxyphenol (30°C, pH not specified in the publication) [BRENDA reference 764898]; 0.365 s-1 for syringaldazine (30°C, pH not specified in the publication) [BRENDA reference 764898]; 0.431 s-1 for 2,2'-azino-bis(3-ethylbenzothiazoline-6-sulfonic acid) (30°C, pH not specified in the publication) [BRENDA reference 764898]; 0.573 s-1 for syringaldazine (30°C, pH not specified in the publication) [BRENDA reference 764898]; 0.696 s-1 for 2,2'-azino-bis(3-ethylbenzothiazoline-6-sulfonic acid) (30°C, pH not specified in the publication) [BRENDA reference 764898]; 0.748 s-1 for o-Dianisidine (30°C, pH not specified in the publication) [BRENDA reference 764898]; 2.441 s-1 for 2,6-dimethoxyphenol (30°C, pH not specified in the publication) [BRENDA reference 764898]
kcat/KM in Pestalotiopsis sp. KF079: 0.089 mM-1 s-1 for o-Dianisidine (30°C, pH not specified in the publication) [BRENDA reference 764898]; 4.331 mM-1 s-1 for 2,2'-azino-bis(3-ethylbenzothiazoline-6-sulfonic acid) (30°C, pH not specified in the publication) [BRENDA reference 764898]; 5.187 mM-1 s-1 for o-Dianisidine (30°C, pH not specified in the publication) [BRENDA reference 764898]; 5.672 mM-1 s-1 for syringaldazine (30°C, pH not specified in the publication) [BRENDA reference 764898]; 9.102 mM-1 s-1 for 2,6-dimethoxyphenol (30°C, pH not specified in the publication) [BRENDA reference 764898]; 24.532 mM-1 s-1 for 2,6-dimethoxyphenol (30°C, pH not specified in the publication) [BRENDA reference 764898]; 29.245 mM-1 s-1 for 2,2'-azino-bis(3-ethylbenzothiazoline-6-sulfonic acid) (30°C, pH not specified in the publication) [BRENDA reference 764898]; 82.936 mM-1 s-1 for syringaldazine (30°C, pH not specified in the publication) [BRENDA reference 764898]
Molecular weight in Pestalotiopsis sp. KF079: 62000 Da (calculated from sequence) [BRENDA reference 764898]; 63000 Da (calculated from sequence) [BRENDA reference 764898]
pH optimum in Pestalotiopsis sp. KF079: 2 (substrated: 2,2'-azino-bis(3-ethylbenzothiazoline-6-sulfonic acid)) [BRENDA reference 764898]; 3 (substrated: 2,2'-azino-bis(3-ethylbenzothiazoline-6-sulfonic acid)) [BRENDA reference 764898]; 5 (substrate: 2,6-dimethoxyphenol) [BRENDA reference 764898]; 5 (substrate: syringaldazine) [BRENDA reference 764898]
Temperature optimum in Pestalotiopsis sp. KF079: 50 °C (substrate: 2,6-dimethoxyphenol) [BRENDA reference 764898]; 55 °C (substrate: syringaldazine) [BRENDA reference 764898]; 65 °C (substrate: syringaldazine) [BRENDA reference 764898]; 70 °C (substrated: 2,2'-azino-bis(3-ethylbenzothiazoline-6-sulfonic acid)) [BRENDA reference 764898]; 80 °C (substrate: 2,6-dimethoxyphenol) [BRENDA reference 764898]; 80 °C (substrated: 2,2'-azino-bis(3-ethylbenzothiazoline-6-sulfonic acid)) [BRENDA reference 764898]
Temperature range in Pestalotiopsis sp. KF079: 20-80 °C (20°C: about 70% of maximal activity, 80°C: about 40% of maximal activity, substrate: 2,6-dimethoxyphenol) [BRENDA reference 764898]; 20-80 °C (20°C: about 70% of maximal activity, 80°C: about 40% of maximal activity, substrated: 2,2'-azino-bis(3-ethylbenzothiazoline-6-sulfonic acid)) [BRENDA reference 764898]; 35-60 °C (35°C: about 30% of maximal activity, 60°C: about 35% of maximal activity, substrate: syringaldazine) [BRENDA reference 764898]; 40-80 °C (40°C: about 40% of maximal activity, 80°C: maximal activity, substrate: 2,6-dimethoxyphenol) [BRENDA reference 764898]; 45-75 °C (45°C: about 45% of maximal activity, 75°C: about 55% of maximal activity, substrate: syringaldazine) [BRENDA reference 764898]; 50-80 °C (50°C: about 50% of maximal activity, 80°C: maximal activity, substrated: 2,2'-azino-bis(3-ethylbenzothiazoline-6-sulfonic acid)) [BRENDA reference 764898]
pI in Pestalotiopsis sp. KF079: 4.13 (calculated from sequence) [BRENDA reference 764898]; 6.17 (calculated from sequence) [BRENDA reference 764898]
pH stability in Pestalotiopsis sp. KF079: 4-6 (the enzyme is stable) [BRENDA reference 764898]
Thermal stability in Pestalotiopsis sp. KF079: 50 °C (the enzyme retains 100% activity after 3 h) [BRENDA reference 764898]
Cloning in Pestalotiopsis sp. KF079: heterologous expression in Aspergillus niger [BRENDA reference 764898]
Names used in Pestalotiopsis sp. KF079: PsLac1 [BRENDA reference 764898]; PsLac2 [BRENDA reference 764898]

References:
[Yang 2013] Yang, Y.; Ding, Y.; Liao, X.; Cai, Y. Purification and characterization of a new laccase from Shiraia sp.SUPER-H168 (2013), Process Biochem., 48, 351-357.
[Uthandi 2010] Uthandi, S.; Saad, B.; Humbard, M.A.; Maupin-Furlow, J.A. LccA, an archaeal laccase secreted as a highly stable glycoprotein into the extracellular medium by Haloferax volcanii (2010), Appl. Environ. Microbiol., 76, 733-743.
[Uthandi 2012] Uthandi, S.; Prunetti, L.; De Vera, I.M.; Fanucci, G.E.; Angerhofer, A.; Maupin-Furlow, J.A. Enhanced archaeal laccase production in recombinant Escherichia coli by modification of N-terminal propeptide and twin arginine translocation motifs (2012), J. Ind. Microbiol. Biotechnol., 39, 1523-1532.
[Tonin 2016] Tonin, F.; Rosini, E.; Piubelli, L.; Sanchez-Amat, A.; Pollegioni, L. Different recombinant forms of polyphenol oxidase A, a laccase from Marinomonas mediterranea (2016), Protein Expr. Purif., 123, 60-69 .
[Dai 2021] Dai, S.; Yao, Q.; Yu, G.; Liu, S.; Yun, J.; Xiao, X.; Deng, Z.; Li, H. Biochemical characterization of a novel bacterial laccase and improvement of its efficiency by directed evolution on dye degradation (2021), Front. Microbiol., 12, 633004 .
[BRENDA reference 764898] BRENDA reference 764898